A lipid-related gene of Macaca mulatta (LIPID MAPS Proteome Database).

This is ACAD8, acyl-CoA dehydrogenase family, member 8 (Macaca mulatta).